Ortholog: 3-hydroxy-4-oxoquinoline 2,4-dioxygenase
KEGG ortholog K20209
Symbol: qdo
EC: 1.13.11.47

## Functional classification
  KEGG Orthology (KO) > Not Included in Pathway or Brite > Unclassified: metabolism > Enzymes with EC numbers
  Enzymes > 1. Oxidoreductases > 1.13  Acting on single donors with incorporation of molecular oxygen (oxygenases) > 1.13.11  With incorporation of two atoms of oxygen > 1.13.11.47  3-hydroxy-4-oxoquinoline 2,4-dioxygenase

## Cross-references
  GO: 0047078

## References
  Fischer F et al. Bacterial 2,4-dioxygenases: new members of the alpha/beta hydrolase-fold superfamily of enzymes functionally related to serine hydrolases. J Bacteriol 181:5725-33 (1999) doi:10.1128/JB.181.18.5725-5733.1999
